Pituitary gland development enabled by prop1 Drer
Organism: Danio rerio
Type: Gene Ontology causal activity model

Activities:
1. activity of prop1 [PMID 42035243]
   is causally upstream of or within pituitary gland development [PMID 42035243]

Gene products: prop1